Kcnq2
Organism: Mus musculus
Protein name: Potassium voltage-gated channel subfamily KQT member 2

Ligands in cell-cell communication lists:
1. Leukotriene D4: listed by MEBOCOST; metabolite channel